The mTORC1 pathway
p62/SQSTM1: ‘Jack of all trades’ in health and cancer. Pablo Sánchez‐Martín, et al. FEBS J. 2019 Jan;286(1):8-23. PMC7379270, F3

(A) The mTORC1 pathway. The mTORC1 complex is formed by the mTOR kinase, the regulator subunits Raptor and PRAS40 and the inhibitors mLST8 and DEPTOR. Upon mTORC1 stimulation, downstream effectors promote anabolism and suppress catabolism. (B) The activity of mTORC1 is inhibited by the TSC complex, which is itself inactivated in the presence of growth factors and upregulated upon energy deprivation. In the later situation, AMPK inhibits mTORC1 both directly and through TSC activation. Increased amino acid availability converts RagA/B GDP and RagC/D GTP into RagA/B GTP and RagC/D GDP respectively, assembling mTORC1 on the lysosome, where Rheb activates mTORC1. (C) mTORC1 activation by p62. Amino acid stimulation promotes the phosphorylation of p62 at Thr269 and Ser272 by MEKK3/p38delta. This results in the formation of a signaling hub over the lysosomal membrane through the interaction of p62 with Raptor, TRAF6 and Rag proteins. As a consequence, mTOR is ubiquitinated by TRAF6, and then activated by Rheb.

Possible Homo sapiens genes, matched automatically to the figure's text: DEPTOR, MLST8, ATF4, ULK1, RHEB, TRAF6, TSC1, TSC2
Possible Mus musculus genes, matched automatically to the figure's text: Deptor, Mtor, Mlst8, Atf4, Ulk1, Rheb, Traf6, Tsc1, Tsc2
